CellML model, repository ModelEngineering/ExplorerSB: Modelling the Population Dynamics of Virus Infected Cells

Publication: PMID 11089619

This CellML model runs in OpenCell and COR to replicate the published results (figure 4 - up until the introduction of the drug, which is not described in this set of equations). The units have been checked and they are consistent. This particular CellML model represents model 3 from the published paper.
ABSTRACT: BACKGROUND: Structured interruptions of antiretroviral therapy of HIV-1 infected individuals are currently being tested in clinical trials to study the effect interruptions have on the immune responses and control of virus replication. OBJECTIVE: To investigate the potential risks and benefits of interrupted therapy using standard population dynamical models of HIV replication kinetics. METHODS: Standard population dynamical models were used to study the effect of structured therapy interruptions on the immune effector cells, the latent cell compartment and the emergence of drug resistance. CONCLUSIONS: The models suggest that structured therapy interruption only leads to transient or sustained virus control if the immune effector cells increase during therapy. This increase must more than counterbalance the increase in susceptible target cells induced by therapy. The risk of inducing drug resistance by therapy interruptions or the risk of repopulating the pool of latent cells during drug-free periods may be small if the virus population remains at levels considerably below baseline. However, if the virus load increases during drug-free periods to levels similar to or higher than baseline before therapy, both these risks increase dramatically.
The original paper reference is cited below:
Risks and benefits of structured antiretroviral drug therapy interruptions in HIV-1 infection, Sebastian Bonhoeffer, Michal Rembiszewski, Gabriel M. Ortiz, and Douglas F. Nixon, 2000, AIDS, 14, 2313-2322. PubMed ID: 11089619

Component T
  values: T = 1, s = 10 first order rate constant, dT = 0.01 first order rate constant
  d(T)/dtime = s - (dT * T + b * T * I)
Component I
  values: I = 1, p = 0.05 first order rate constant, dI = 0.3 first order rate constant
  d(I)/dtime = b * T * I - (dI * I + p * I * E)
Component E
  values: E = 1, c = 0.3 first order rate constant, dE = 0.1 first order rate constant
  d(E)/dtime = c * I - dE * E
Component kinetic_parameters
  values: b = 0.001 first order rate constant